Organism: Arabidopsis thaliana
Source: AraCyc 15.0

Reaction steps:
1. sucrose + UDP + H+ => UDP-α-D-glucose + β-D-fructofuranose (EC 2.4.1.13)
   enzyme: sucrose synthase, encoded by SUS6 (AT1G73370.1), SUS4 (AT3G43190.1), SUS5 (AT5G37180.1), SUS1 (AT5G20830.1); evidence: computational, experimental, PMID 17257168
   enzyme: sucrose synthase, encoded by SUS2 (AT5G49190.1); located in cytosol, plastid; evidence: computational, experimental, PMID 20559653
   enzyme: sucrose synthase, encoded by SUS3 (AT4G02280.1); evidence: computational, experimental, PMID 17257168, 20559653
2. UDP-α-D-glucose + diphosphate <=> H+ + α-D-glucopyranose 1-phosphate + UTP (EC 2.7.7.64, 2.7.7.9)
   enzyme: UTP:glucose-1-phosphate uridylyltransferase, encoded by AT5G52560.1; Km UDP-D-glucose 720 µM, diphosphate 160 µM, UTP 190 µM, α-D-glucopyranose 1-phosphate 420 µM; evidence: experimental, PMID 17341835, 16757173. Note: The Vmax for the forward reaction (UDP-Glc-forming) was measured as 5.76 +/- 0.38 nmol min^-1. The Vmax for the reverse reaction (Glc-1-P-forming) was measured as 4.95+/- 0.53 nmol min^-1. The kcat/Km value was 1.6 x 10^5 s^-1 M^-1 [PMID 16757173].  An activity of 84.3 +/- 2.4 units/mg protein, a kcat of 122 s^-1, and a kcat/Km of 5.3 x 10^5 M^-1 s^-1 was measured for this UDP-sugar formation reaction in the presence of 1 mM of the monosaccharide-1-P and 1 mM UTP. A somewhat different Km of 230 μM for α-D-glucopyranose 1-phosphate was also measured in this assay [PMID 17341835].
   enzyme: UTP:glucose-1-phosphate uridylyltransferase, encoded by AT3G03250.2; evidence: computational
   enzyme: UDP-glucose pyrophosphorylase, encoded by AT3G03250.1; evidence: experimental
   enzyme: UTP-glucose-1-phosphate uridylyltransferase, encoded by AT5G17310.2, AT3G56040.1; evidence: computational
   enzyme: AT5G52560.1, encoded by AT5G52560.1; evidence: computational
   enzyme: glucose-1-phosphate uridylyltransferase, encoded by AT2G35020.1; evidence: experimental, PMID 20557289
3. α-D-glucopyranose 1-phosphate <=> D-glucopyranose 6-phosphate (EC 5.4.2.2)
   enzyme: intramolecular transferase, phosphotransferases, encoded by AT1G70820.1
   enzyme: phosphoglucomutase (glucose-cofactor), encoded by PGM (AT5G51820.1); evidence: computational
   enzyme: phosphoglucomutase, encoded by PGM (AT5G51820.1); evidence: computational, experimental, PMID 10954083, 10759515
   enzyme: AT1G70730.3, encoded by AT1G70730.3
   enzyme: AT5G17530.4, encoded by AT5G17530.4
   enzyme: AT1G23190.1, encoded by AT1G23190.1
4. D-glucopyranose 6-phosphate <=> β-D-fructofuranose 6-phosphate (EC 5.3.1.9)
   enzyme: AT5G42740.1, encoded by AT5G42740.1
   enzyme: glucose-6-phosphate isomerase, encoded by PGI1 (AT4G24620.1); evidence: computational
   enzyme: phosphoglucose isomerase, encoded by PGI1 (AT4G24620.1); evidence: experimental, PMID 10806248
5. β-D-fructofuranose + ATP => H+ + β-D-fructofuranose 6-phosphate + ADP (EC 2.7.1.4)
   enzyme: hexokinase, encoded by HXK1 (AT4G29130.1); Km D-fructose 17000 µM; evidence: computational, experimental, PMID 10402427
   enzyme: fructokinase, encoded by AT3G54090.1, AT1G06030.1, AT1G50390.1, AT3G59480.1, AT1G69200.1, AT2G31390.1, AT4G10260.1, AT1G66430.1, AT1G06020.1, AT5G51830.1; evidence: computational
   enzyme: fructokinase, encoded by AT3G20040.1, AT4G37840.1, AT1G50460.1, AT1G47840.1; evidence: experimental, PMID 18481082
   follows step 1

Genes (33): SUS6, SUS2, SUS4, SUS5, SUS3, SUS1, USP, UGP1, UGP2, UGP3, GlcNAc1pUT2, AT1G70820, PGM, PGM2, AT5G17530, PGM3, AT5G42740, PGI1, HXK1, FLN1, AT1G06030, AT1G50390, AT3G59480, ATHXK4, HKL3, HKL1, FLN2, AT2G31390, AT4G10260, AT1G66430, AT1G06020, AT5G51830, HXK3

This is the pathway sucrose degradation II (sucrose synthase)

Identifier: PWY-3801
Pathway class: Sucrose Degradation
Evidence: author statement

Summary:
Oxygen deprivation is a primary stress in plants subjected to flooding. Under low oxygen tensions, plants modify several aspects of their metabolism, in particular by shifting from respiratory to fermentative energy production. Increased activity of the ethanol fermentation pathway from pyruvate allows reoxidation of NADH produced in glycolysis, thus enabling the plant to generate ATP independent of oxidative phosphorylation [PMID 11787018]. Anaerobic treatment of maize seedling was shown to drastically alter the profile of total protein synthesis. In an anaerobic environment 20 proteins, which account for more than 70% of the total translation, are selectively synthesized [PMID 7418006]. Most of the anaerobic proteins identified were found to be enzymes of glycolysis or sugar-phosphate metabolism: sucrose synthase, aldolase, pyruvate decarboxylase, enolase, glucose-6-phosphate isomerase, glyceraldehyde-3-phosphate dehydrogenase, alcohol dehydrogenase [PMID 12509333]. Under anaerobic conditions, sucrose is mobilized from several other pathways to enter glycolysis via its conversion to glucose and fructose. Whereas in an aerobic environment the end-product of glycolysis: pyruvate, is metabolized into acetyl-CoA and carbon dioxide, under anaerobic conditions, pyruvate is metabolized to form either lactate or ethanol. Evidence suggests that the reduction of pyruvate to lactate by lactate dehydrogenase is a minor pathway. Indeed, the lowering of pH concomitant to lactate accumulation is likely to switch off lactate production whilst activating pyruvate decarboxylase involved in the conversion of pyruvate to acetaldehyde, in turn metabolized to ethanol by alcohol dehydrogenase.
